Organism: Homo sapiens
Category: Metabolite Pathway / Metabolic

Description:
Undecoylium chloride iodine complex is a drug that is not metabolized by the human body as determined by current research and biotransformer analysis. Undecoylium chloride iodine complex passes through the liver and is then excreted from the body mainly through the kidney.

Proteins:
Solute carrier organic anion transporter family member 1B1 (SLCO1B1, Q9Y6L6)

Compounds and other labels in the diagram:
Iodine; Liver

References:
PMID 29126136, PMID 10358072, PMID 10601278, PMID 10644574

Pathway: Undecoylium chloride iodine complex Drug Metabolism (SMP0130610, PW132278)